SATB2: pathway-derived functional interactions
Reactome functional interaction network. Organism: Homo sapiens.

- SATB2 is acted on by [catalysis] PIAS1.
- SATB2 is acted on by [expression control] CTBP2, SUZ12.
- SATB2 is functionally linked, without direction, to [same complex, shared input] RUNX2.
- SATB2 is functionally linked, without direction, to [shared input] SUMO3, UBE2I.